Pathway figure: The HIPPO (hpo)-Large tumor suppressor (Lats) pathway validated in Drosophila melanogaster and its similar pathway recently postulated in mammals
Paper: Characterization and Evolution of the Cell Cycle-Associated Mob Domain-Containing Proteins in Eukaryotes. Nicola Vitulo, et al. Evol Bioinform Online. 2007;3:121-158. PMC2684140, F7
Possible Drosophila melanogaster genes, matched automatically to the figure's text: sav, hpo, adp, Diap1

Caption: The HIPPO (hpo)-Large tumor suppressor (Lats) pathway validated in Drosophila melanogaster and its similar pathway recently postulated in mammals. The network involves Hippo (Hpo), Salvador (Sav), Lats1/Warts (dNDRs), Mats (Mob as tumor suppressor, dMob1) and Yorkie (Yki) factors, and participates to the control of tissue growth by regulating cell cycle arrest and cell death. In Drosophila Hpo interacts with Sav, which acts as a scaffold protein, and phosphorilates Warts-Mats. Activated Warts can negatively regulate the transcription of cell cycle and cell death regulators such as cyclin E and the apoptosis inhibitor DIAP1, through the phosphorilation of the non-DNA binding transcriptional co-activator Yorkie. All components of the HIPPO pathway are well conserved in mammals and they have a similar function in humans since Lats1 (Warts), Mob1A (Mats), MST2 (Hippo) and Yap (Yorkie) genes can all functionally rescue their correspondent Drosophila mutants.
